Extracellular circulating miRNAs as stress-related signature to search and rescue dogs
Extracellular circulating miRNAs as stress-related signature to search and rescue dogs. Gabriella Guelfi, et al. Sci Rep. 2022;12:3213. PMC8881509, F7

Pathway and targets prediction. The figure shows the associations between let-7a and let-7f ecmiRNAs and their putative p53 signaling pathway (p-value 0.0027432, and 23 gene interactions). The server offers two-gene labeling levels: yellow (gene targeted by 1 selected miRNA, let-7a), orange (gene targeted by 2 selected ecmiRNAs, let-7a and let-7f). Green color indicates genes that are not targeted by let-7a and let-7f Pathways analysis was performed using DIANA-miRPath v3.

Text mining of the figure suggests these Homo sapiens genes: MYC, ATM, ATR, PERP, BID, COP1
